EC 2.7.1.11: 6-phosphofructokinase (BRENDA) (part 7 of 15)
Reaction: ATP + D-fructose 6-phosphate = ADP + D-fructose 1,6-bisphosphate

Inhibitors (-) (continued):
- phosphoenolpyruvate (most potent inhibitor); Bacillus sp. (in: Bacteria) [Marschke 1982]
- Phosphoglycolate (0.006 mM and 0.003 mM, 50% inhibition of PFK I and PFK II respectively, phosphate relieves from inhibition); Musa acuminata [Turner 2003]
- Phosphoglycolate (0.25 mM, 50% inhibition of plastid PFK); Ricinus communis [Knowles 1990]
- Phosphoglycolate (1 mM, complete inhibition, phosphate relieves, kinetics); Dunaliella marina [Kombrink 1982]
- Protein factor (19000 Da protein promotes Zn2+ or Fe2+-dependent dissociation into inactive protomers, maximal inactivation at 0.001-0.02 mM Zn2+, inactivation is abolished at higher Zn2+ concentrations, Ca2+, Mg2+, Mn2+ can substitute for Zn2+ or Fe2+ only at millimolar concentrations, potency in descending order: Mn2+, Mg2+, Ca2+, inactivation can be reversed by the addition of ATP, fructose 1,6-bisphosphate, or fructose 2,6-bisphosphate); Rattus norvegicus [Brand 1986]
- pyridoxal 5'-phosphate (muscle and heart enzymes, mechanism); Mus musculus, Oryctolagus cuniculus, Rattus norvegicus [Bloxham 1973]
- S-hexadecyl-CoA; Oryctolagus cuniculus [Jenkins 2011]
- SO42-; Solanum lycopersicum, Clostridium pasteurianum [Isaac 1982, Gottschalk 1982]
- SO42- (2 mM, 50% inhibition at pH 7.2, 5 mM complete inhibition); Ricinus communis [Garland 1980]
- SO42- (20 mM, 50% inhibition of cytosolic and 77% inhibition of plastid PFK at pH 7.2, not at pH 8.0); Cucumis sativus [Cawood 1988b]
- succinate (competitive inhibition); Citrus x paradisi [Van Praag 1999]
- succinate (kidney cortex and brain PFK, heart PFk is not inhibited); Rattus norvegicus [Bloxham 1973]
- Succinic anhydride (muscle and heart enzymes, mechanism); Mus musculus, Oryctolagus cuniculus, Rattus norvegicus [Bloxham 1973]
- Tris-HCl buffer; Clostridium pasteurianum [Gottschalk 1982]
- UTP; Klebsiella aerogenes [Sapico 1969]
- UTP (does not inhibit activity to the same extent as ATP); Canis lupus familiaris [Kanai 2019a]
- UTP (free form, Mg2+ relieves); Solanum lycopersicum [Isaac 1986]
- Zn2+; Rattus norvegicus [Brand 1986]
- Zn2+ (0.001 mM, 28% inhibition); Thermotoga maritima [Ding 2001]

Ki:
- 0.0004 mM for MgADP- (pH 8.0, 25°C); Thermus thermophilus [McGresham 2014]
- 0.0016 mM for phosphoenolpyruvate (pH 8.0, 25°C); Thermus thermophilus [McGresham 2014]
- 0.0207 mM for 3-phosphoglycerate (Ki(slope)); Sparus aurata [Mediavilla 2007]
- 0.027 mM for fructose 6-phosphate (pH 8.0, 25°C); Thermus thermophilus [McGresham 2014]
- 0.0272 mM for phosphoenolpyruvate (Ki(slope)); Sparus aurata [Mediavilla 2007]
- 0.03 mM for citrate (brain PFK); Rattus norvegicus [Bloxham 1973]
- 0.05 mM for ammonium sulfate (pH 6.7, 85°C); Aeropyrum pernix [Hansen 2001]
- 0.0679 mM for 3-phosphoglycerate (Ki(intercept)); Sparus aurata [Mediavilla 2007]
- 0.1 mM for cis-aconitate (brain PFK); Rattus norvegicus [Bloxham 1973]
- 0.1 mM for KCl (pH 6.7, 85°C); Aeropyrum pernix [Hansen 2001]
- 0.15 mM for phosphoenolpyruvate (pH 7.8, 30°C); Aspergillus niger [Habison 1983]
- 0.187 mM for phosphoenolpyruvate (Ki(intercept)); Sparus aurata [Mediavilla 2007]
- 0.2 mM for Ca2+ (pH 6.8, 30°C); Bacillus licheniformis [Marschke 1982]
- 0.2 mM for isocitrate (brain PFK); Rattus norvegicus [Bloxham 1973]
- 0.25 mM for ATP (pH 7.0); Sus scrofa [Massey 1975]
- 0.25 mM for citrate (pH 7.8, 30°C, at 0.1 mM ATP); Aspergillus niger [Habison 1983]
- 0.4 mM for citrate (pH 7.8, 30°C, at 0.5 mM ATP); Aspergillus niger [Habison 1983]
- 0.41 mM for diphosphate (pH 7.7, 25°C); Spinacia oleracea [Hausler 1989a]
- 0.5 mM for ATP (pH 8.0, native PFK); Fasciola hepatica [Kamemoto 1986]
- 0.6 mM for malate (brain PFK); Rattus norvegicus [Bloxham 1973]
- 0.7 mM for ATP (mutant enzyme D543A, without effectors, in 50 mM HEPES, 100 mM KCl, 5 mM MgCl2, pH 7.0, at 25°C); Homo sapiens [Brueser 2012a]
- 0.8 mM for ATP (pH 6.8, 30°C); Ascaris suum [Estevez 1997]
- 0.8 mM for phosphoenolpyruvate (pH 7.9); Triticum aestivum [Mahajan 1992]
- 0.83 mM for phosphoenolpyruvate (pH 7.2, 25°C, mammary gland and ascites tumor PFK); Mus musculus [Sanchez-Martinez 1997]
- 0.9 mM for ATP (mutant enzyme D543A, in the presence of 0.1 mM 2'-iodo-ADP, in 50 mM HEPES, 100 mM KCl, 5 mM MgCl2, pH 7.0, at 25°C); Homo sapiens [Brueser 2012a]
- 1 mM for NaCl (pH 6.7, 85°C); Aeropyrum pernix [Hansen 2001]
- 1.1 mM for ATP (mutant enzyme D543A, in the presence of 0.82 mM ADP, in 50 mM HEPES, 100 mM KCl, 5 mM MgCl2, pH 7.0, at 25°C); Homo sapiens [Brueser 2012a]
- 1.3 mM for ADP (mutant enzyme N341A, in 50 mM HEPES, 100 mM KCl, 5 mM MgCl2, pH 7.0, at 25°C); Homo sapiens [Brueser 2012b]
- 1.3 mM for citrate (pH 7.5, theoretical value); Citrus x paradisi [Van Praag 1999]
- 1.4 mM for ATP (mutant enzyme D543A, in the presence of 0.1 mM 5-phospho-alpha-D ribose 1-diphosphate, in 50 mM HEPES, 100 mM KCl, 5 mM MgCl2, pH 7.0, at 25°C); Homo sapiens [Brueser 2012a]
- 1.4 mM for ATP (mutant enzyme N341A, without effectors, in 50 mM HEPES, 100 mM KCl, 5 mM MgCl2, pH 7.0, at 25°C); Homo sapiens [Brueser 2012a, Brueser 2012b]
- 1.4 mM for ATP (pH 8.0, phosphorylated PFK); Fasciola hepatica [Kamemoto 1986]
- 1.43 mM for malate (pH 7.5); Citrus x paradisi [Van Praag 1999]
- 1.5 mM for citrate (pH 7.8, in presence of 5 mM Mg2+, native enzyme form); Aspergillus niger [Mlakar 2006]
- 1.5 mM for succinate (brain PFK); Rattus norvegicus [Bloxham 1973]
- 1.6 mM for ADP (mutant enzyme S377A/K678A, in 50 mM HEPES, 100 mM KCl, 5 mM MgCl2, pH 7.0, at 25°C); Homo sapiens [Brueser 2012b]
- 1.6 mM for ATP (mutant enzyme S377A/K678A, without effectors, in 50 mM HEPES, 100 mM KCl, 5 mM MgCl2, pH 7.0, at 25°C); Homo sapiens [Brueser 2012b]
- 1.6 mM for ATP (wild-type, pH 7.1, 25°C); Homo sapiens [Kloos 2015]
- 1.75 mM for ADP (pH 7.9); Triticum aestivum [Mahajan 1992]
- 1.9 mM for ATP (mutant enzyme K678A, without effectors, in 50 mM HEPES, 100 mM KCl, 5 mM MgCl2, pH 7.0, at 25°C); Homo sapiens [Brueser 2012b]
- 10 mM for ATP (Ki above 10 mM, mutant enzyme H242A, in the presence of 0.82 mM ADP, in 50 mM HEPES, 100 mM KCl, 5 mM MgCl2, pH 7.0, at 25°C); Homo sapiens [Brueser 2012b]
- 10 mM for ATP (Ki above 10 mM, mutant enzyme H242A, in the presence of 1 mM AMP, in 50 mM HEPES, 100 mM KCl, 5 mM MgCl2, pH 7.0, at 25°C); Homo sapiens [Brueser 2012b]
- 10 mM for ATP (Ki above 10 mM, mutant enzyme K386A, in the presence of 1 mM AMP, in 50 mM HEPES, 100 mM KCl, 5 mM MgCl2, pH 7.0, at 25°C); Homo sapiens [Brueser 2012b]
- 10 mM for ATP (Ki above 10 mM, mutant enzyme R246A, in the presence of 0.82 mM ADP, in 50 mM HEPES, 100 mM KCl, 5 mM MgCl2, pH 7.0, at 25°C); Homo sapiens [Brueser 2012b]
- 10 mM for ATP (Ki above 10 mM, mutant enzyme R246A, in the presence of 1 mM AMP, in 50 mM HEPES, 100 mM KCl, 5 mM MgCl2, pH 7.0, at 25°C); Homo sapiens [Brueser 2012b]
- 10 mM for ATP (Ki above 10 mM, mutant enzyme R246A/K386A, in the presence of 0.82 mM ADP, in 50 mM HEPES, 100 mM KCl, 5 mM MgCl2, pH 7.0, at 25°C); Homo sapiens [Brueser 2012b]
- 10 mM for ATP (Ki above 10 mM, mutant enzyme R246A/K386A, in the presence of 1 mM AMP, in 50 mM HEPES, 100 mM KCl, 5 mM MgCl2, pH 7.0, at 25°C); Homo sapiens [Brueser 2012b]
- 10 mM for ATP (Ki above 10 mM, mutant enzyme R246A/K386A, without effectors, in 50 mM HEPES, 100 mM KCl, 5 mM MgCl2, pH 7.0, at 25°C); Homo sapiens [Brueser 2012b]
- 2 mM for ADP (mutant enzyme K678A, in 50 mM HEPES, 100 mM KCl, 5 mM MgCl2, pH 7.0, at 25°C); Homo sapiens [Brueser 2012b]
- 2 mM for ATP (wild type enzyme, without effectors, in 50 mM HEPES, 100 mM KCl, 5 mM MgCl2, pH 7.0, at 25°C); Homo sapiens [Brueser 2012a, Brueser 2012b]
- 2.1 mM for 3-phosphoglycerate (pH 7.9); Triticum aestivum [Mahajan 1992]
- 2.1 mM for ADP (wild type enzyme, without effectors, in 50 mM HEPES, 100 mM KCl, 5 mM MgCl2, pH 7.0, at 25°C); Homo sapiens [Brueser 2012b]
- 2.1 mM for ATP (mutant enzyme N341A, in the presence of 0.82 mM ADP, in 50 mM HEPES, 100 mM KCl, 5 mM MgCl2, pH 7.0, at 25°C); Homo sapiens [Brueser 2012a, Brueser 2012b]
- 2.2 mM for ATP (mutant enzyme S377A, without effectors, in 50 mM HEPES, 100 mM KCl, 5 mM MgCl2, pH 7.0, at 25°C); Homo sapiens [Brueser 2012b]
- 2.3 mM for ADP (mutant enzyme N341A/R246A/K386A, without effectors, in 50 mM HEPES, 100 mM KCl, 5 mM MgCl2, pH 7.0, at 25°C); Homo sapiens [Brueser 2012b]
- 2.3 mM for ATP (mutant enzyme D543A, in the presence of 1 mM ADP, in 50 mM HEPES, 100 mM KCl, 5 mM MgCl2, pH 7.0, at 25°C); Homo sapiens [Brueser 2012a]
- 2.3 mM for ATP (mutant enzyme D543A, in the presence of 1 mM AMP, in 50 mM HEPES, 100 mM KCl, 5 mM MgCl2, pH 7.0, at 25°C); Homo sapiens [Brueser 2012a]
- 2.4 mM for ADP (mutant enzyme S377A, in 50 mM HEPES, 100 mM KCl, 5 mM MgCl2, pH 7.0, at 25°C); Homo sapiens [Brueser 2012b]
- 2.4 mM for citrate (pH 7.9); Triticum aestivum [Mahajan 1992]
- 2.5 mM for ADP (mutant enzyme R246A/K386A, without effectors, in 50 mM HEPES, 100 mM KCl, 5 mM MgCl2, pH 7.0, at 25°C); Homo sapiens [Brueser 2012b]
- 2.5 mM for alpha-ketoglutarate (brain PFK); Rattus norvegicus [Bloxham 1973]
- 2.5 mM for ATP (pH 7.1); Oryctolagus cuniculus [Bloxham 1973]
- 3 mM for ATP (wild type enzyme, at pH 7.0 in 50 mM HEPES, 100 mM KCl, 5 mM MgCl2 and 25°C); Homo sapiens [Martinez-Costa 2012]
- 3.1 mM for ATP (mutant enzyme S377A/K678A, in the presence of 0.82 mM ADP, in 50 mM HEPES, 100 mM KCl, 5 mM MgCl2, pH 7.0, at 25°C); Homo sapiens [Brueser 2012b]
- 3.2 mM for ADP (mutant enzyme H242A, without effectors, in 50 mM HEPES, 100 mM KCl, 5 mM MgCl2, pH 7.0, at 25°C); Homo sapiens [Brueser 2012b]
- 3.2 mM for ADP (mutant enzyme K386A, without effectors, in 50 mM HEPES, 100 mM KCl, 5 mM MgCl2, pH 7.0, at 25°C); Homo sapiens [Brueser 2012b]
- 3.21 mM for succinate (pH 7.5); Citrus x paradisi [Van Praag 1999]
- 3.4 mM for ADP (mutant enzyme R246A, without effectors, in 50 mM HEPES, 100 mM KCl, 5 mM MgCl2, pH 7.0, at 25°C); Homo sapiens [Brueser 2012b]
- 3.57 mM for isocitrate (pH 7.5); Citrus x paradisi [Van Praag 1999]
- 3.9 mM for 2-oxoglutarate (pH 7.5); Citrus x paradisi [Van Praag 1999]
- 4.3 mM for ATP (mutant enzyme K678A, in the presence of 0.82 mM ADP, in 50 mM HEPES, 100 mM KCl, 5 mM MgCl2, pH 7.0, at 25°C); Homo sapiens [Brueser 2012b]
- 4.6 mM for ATP (N-terminal truncation mutant, pH 7.1, 25°C); Homo sapiens [Kloos 2015]
- 5.2 mM for ATP (mutant enzyme N341A, in the presence of 1 mM AMP, in 50 mM HEPES, 100 mM KCl, 5 mM MgCl2, pH 7.0, at 25°C); Homo sapiens [Brueser 2012a, Brueser 2012b]
- 5.2 mM for ATP (mutant enzyme S377A, in the presence of 0.82 mM ADP, in 50 mM HEPES, 100 mM KCl, 5 mM MgCl2, pH 7.0, at 25°C); Homo sapiens [Brueser 2012b]
- 5.3 mM for ATP (wild type enzyme, in the presence of 0.82 mM ADP, in 50 mM HEPES, 100 mM KCl, 5 mM MgCl2, pH 7.0, at 25°C); Homo sapiens [Brueser 2012a, Brueser 2012b]
- 5.6 mM for ATP (mutant enzyme K386A, without effectors, in 50 mM HEPES, 100 mM KCl, 5 mM MgCl2, pH 7.0, at 25°C); Homo sapiens [Brueser 2012b]
- 5.8 mM for ATP (mutant enzyme S377A/K678A, in the presence of 1 mM AMP, in 50 mM HEPES, 100 mM KCl, 5 mM MgCl2, pH 7.0, at 25°C); Homo sapiens [Brueser 2012b]
- 5.9 mM for ATP (mutant enzyme N341A/R246A/K386A, without effectors, in 50 mM HEPES, 100 mM KCl, 5 mM MgCl2, pH 7.0, at 25°C); Homo sapiens [Brueser 2012b]
- 6.8 mM for ATP (mutant enzyme H242A, without effectors, in 50 mM HEPES, 100 mM KCl, 5 mM MgCl2, pH 7.0, at 25°C); Homo sapiens [Brueser 2012b]
- 7.6 mM for ATP (mutant enzyme N341A/R246A/K386A, in the presence of 0.82 mM ADP, in 50 mM HEPES, 100 mM KCl, 5 mM MgCl2, pH 7.0, at 25°C); Homo sapiens [Brueser 2012b]
- 8.1 mM for ATP (mutant enzyme K678A, in the presence of 1 mM AMP, in 50 mM HEPES, 100 mM KCl, 5 mM MgCl2, pH 7.0, at 25°C); Homo sapiens [Brueser 2012b]
- 8.5 mM for ATP (wild type enzyme, in the presence of 1 mM AMP, in 50 mM HEPES, 100 mM KCl, 5 mM MgCl2, pH 7.0, at 25°C); Homo sapiens [Brueser 2012a, Brueser 2012b]
- 8.6 mM for ATP (mutant enzyme R246A, without effectors, in 50 mM HEPES, 100 mM KCl, 5 mM MgCl2, pH 7.0, at 25°C); Homo sapiens [Brueser 2012b]
- 8.6 mM for ATP (mutant enzyme S377A, in the presence of 1 mM AMP, in 50 mM HEPES, 100 mM KCl, 5 mM MgCl2, pH 7.0, at 25°C); Homo sapiens [Brueser 2012b]
- 8.8 mM for ATP (mutant enzyme N341A/R246A/K386A, in the presence of 1 mM AMP, in 50 mM HEPES, 100 mM KCl, 5 mM MgCl2, pH 7.0, at 25°C); Homo sapiens [Brueser 2012b]
- 9.5 mM for ATP (mutant enzyme K386A, in the presence of 0.82 mM ADP, in 50 mM HEPES, 100 mM KCl, 5 mM MgCl2, pH 7.0, at 25°C); Homo sapiens [Brueser 2012b]

IC50:
- 0.0015 mM for palmitoyl-CoA (in 50 mM imidazole, pH 8.0, containing 50 mM KCl and 2 mM MgCl2, at 22°C); Oryctolagus cuniculus [Jenkins 2011]
- 0.0039 mM for aurintricarboxylic acid (pH 8.0, temperature not specified in the publication); Oryctolagus cuniculus [Malina 2014]

KM:
- allosteric kinetics at alkaline pH-values; Fasciola hepatica [Kamemoto 1987]
- allosteric regulation. At saturating fructose 6-phoshate (5 mM), the Hill number for MgATP binding is 0.8; Thermus thermophilus [McGresham 2014]
- cooperativity with respect to fructose 6-phosphate; Cucumis sativus [Cawood 1988a]
- effects of low temperature and anoxia on kinetic constants; Trachemys scripta [Brooks 1990]
- effects of temperature on kinetic properties; Escherichia coli [Kruger 1989]
- kinetic data of various organism; Gallus gallus, Lactiplantibacillus plantarum, Mus musculus, Thermus thermophilus, Escherichia coli, Homo sapiens, Rattus norvegicus, Saccharomyces cerevisiae, Bos taurus, Oryctolagus cuniculus, Neurospora crassa, Ovis aries, Pisum sativum, Zea mays, Klebsiella aerogenes, Dictyostelium discoideum, Lacticaseibacillus casei, Clostridium pasteurianum, Daucus carota, Glutamicibacter nicotianae, Fasciola hepatica, Arthrobacter crystallopoietes, Brassica oleracea var. gemmifera [Bloxham 1973]
- kinetic mechanism; Trypanosoma cruzi [Aguilar 1986]
- kinetic model of phosphofructokinase-1; Escherichia coli [Peskov 2008]
- kinetic properties of dansylated enzyme; Escherichia coli [Kemerer 1975]
- kinetic properties of phosphorylated enzyme; Ascaris suum, Ovis aries, Fasciola hepatica [Hofer 1982, Kamemoto 1986, Kamemoto 1987]
- kinetic study; Platichthys flesus, Xenopus laevis, Solanum lycopersicum, Vigna mungo, Ricinus communis, Musa acuminata, Dunaliella marina, Monoraphidium minutum, Trypanosoma brucei, Ascaris suum, Ovis aries, Fasciola hepatica, Bombus atratus, Geobacillus stearothermophilus, Homo sapiens [Sand 1981, Tellam 1981, Isaac 1986, Ashihara 1984, Knowles 1990, Surendranathan 1990, Kombrink 1982, Botha 1990, Cronin 1985, Hofer 1982, Kamemoto 1986, Kamemoto 1987, Leite 1988, Byrnes 1994, Layzer 1975]
- oligomeric form exhibits negative cooperativity with fructose 6-phosphate; Solanum lycopersicum [Isaac 1986]
- pH-dependence of kinetic properties of cytosolic and plastid isozymes; Cucumis sativus, Saccharomyces cerevisiae, Escherichia coli [Cawood 1988b, Hofmann 1982, Deville-Bonne 1990]
- 0.0006 mM for GTP (pH 7.2, 25°C, cytosolic PFK); Cucumis sativus [Cawood 1988b]
- 0.0009 mM for GTP (pH 8.0, 25°C, cytosolic PFK); Cucumis sativus [Cawood 1988b]
- 0.003 mM for ITP (pH 8.0, 25°C, pH 7.2, 25°C, cytosolic PFK); Cucumis sativus [Cawood 1988b]
- 0.004 mM for ITP (pH 7.2, 25°C, plastid PFK); Cucumis sativus [Cawood 1988b]
- 0.005 mM for ATP (pH 7.2, 25°C, cytosolic PFK); Cucumis sativus [Cawood 1988b]
- 0.006 mM for ATP (pH 7.2, 25°C, plastid PFK); Cucumis sativus [Cawood 1988b]
- 0.007 mM for ATP (pH 8.0, 25°C, cytosolic PFK); Cucumis sativus [Cawood 1988b]
- 0.007 mM for D-fructose 6-phosphate (mutant enzyme E190Q, in the presence of Mg2+, in 0.05 M Tris-HCl, pH 8.2, temperature not specified in the publication); Escherichia coli [Rivas-Pardo 2011]
- 0.007 mM for D-fructose 6-phosphate (mutant enzyme E190Q, in the presence of Mn2+, in 0.05 M Tris-HCl, pH 8.2, temperature not specified in the publication); Escherichia coli [Rivas-Pardo 2011]
- 0.008 mM for ATP (wild type enzyme, in the presence of Mn2+, in 0.05 M Tris-HCl, pH 8.2, temperature not specified in the publication); Escherichia coli [Rivas-Pardo 2011]
- 0.008 mM for GTP (pH 7.2, 25°C, plastid PFK); Cucumis sativus [Cawood 1988b]
- 0.0087 mM for ATP (pH 7.0, 25°C, cytosolic PFK); Ricinus communis [Knowles 1990]
- 0.009 mM for ATP (pH 7.25, 25°C); Monoraphidium minutum [Botha 1990]
- 0.009 mM for ATP (pH 7.7); Auxenochlorella pyrenoidosa [Kelly 1985]
- 0.009 mM for ATP (pH 7.8, 50°C); Thermotoga maritima [Ding 2001]
- 0.009 mM for UTP (pH 7.2, 25°C, cytosolic PFK); Cucumis sativus [Cawood 1988b]
- 0.01 mM for ATP; Monoraphidium minutum [Botha 1990]
- 0.01 mM for ATP (pH 7.0); Sus scrofa [Massey 1975]
- 0.01 mM for fructose 6-phosphate (12 h after isoproterenol administration); Rattus norvegicus [Nicolau 2000]
- 0.01 mM for Mg2+ (pH 7.9, 24°C); Crassostrea virginica [Storey 1982]
- 0.01 mM for UTP (pH 8.0, 25°C, plastid PFK); Cucumis sativus [Cawood 1988b]
- 0.011 mM for D-fructose 6-phosphate (pH 8.2, 28°C, PFK2); Escherichia coli [Kotlarz 1982]
- 0.011 mM for ITP (pH 8.0, 25°C, plastid PFK); Cucumis sativus [Cawood 1988b]
- 0.012 mM for ATP (wild type enzyme, in the presence of Mg2+, in 0.05 M Tris-HCl, pH 8.2, temperature not specified in the publication); Escherichia coli [Rivas-Pardo 2011]
- 0.013 mM for ATP (pH 6.7, 37°C, at 0.25 mM fructose 6-phosphate); Trypanosoma brucei [Cronin 1985]
- 0.013 mM for ATP (pH 7.0, 25°C, chloroplasr PFK); Ricinus communis [Knowles 1990]
- 0.013 mM for GTP (pH 8.0, 25°C, plastid PFK); Cucumis sativus [Cawood 1988b]
- 0.014 mM for ATP (pH 8.0, 25°C, plastid PFK); Cucumis sativus [Cawood 1988b]
- 0.015 mM for ATP; Oncorhynchus mykiss [Nagashima 1989]
- 0.0151 mM for ATP (mutant enzyme N341A, in the presence of 0.82 mM ADP, in 50 mM HEPES, 100 mM KCl, 5 mM MgCl2, pH 7.0, at 25°C); Homo sapiens [Brueser 2012b]
- 0.016 mM for fructose 6-phosphate (pH 7.0, 25°C, cytosolic PFK); Ricinus communis [Knowles 1990]
- 0.017 mM for ATP (pH 6.7, 37°C, at 0.4 mM fructose 6-phosphate); Trypanosoma brucei [Cronin 1985]
- 0.017 mM for ATP (wild type enzyme, at pH 7.0 in 50 mM HEPES, 100 mM KCl, 5 mM MgCl2 and 25°C); Dictyostelium discoideum [Martinez-Costa 2012]
- 0.018 mM for CTP (pH 8.0, 25°C, cytosolic PFK); Cucumis sativus [Cawood 1988b]
- 0.018 mM for D-fructose 6-phosphate (wild type enzyme, in the presence of Mg2+, in 0.05 M Tris-HCl, pH 8.2, temperature not specified in the publication); Escherichia coli [Rivas-Pardo 2011]
- 0.018 mM for UTP (pH 8.0, 25°C, cytosolic PFK); Cucumis sativus [Cawood 1988b]
- 0.019 mM for ATP; Anguilla anguilla [Nagashima 1989]
- 0.019 mM for CTP (pH 7.2, 25°C, plastid PFK); Cucumis sativus [Cawood 1988b]
- 0.019 mM for D-fructose 6-phosphate; Oncorhynchus mykiss [Nagashima 1989]
- 0.019 mM for UTP (pH 7.2, 25°C, plastid PFK); Cucumis sativus [Cawood 1988b]
- 0.02 mM for ATP (pH 7.2, 25°C, red blood cell lysate from diabetic subjects as source of enzyme); Homo sapiens [Bhise 2020]
- 0.02 mM for ATP (pH 7.2, 30°C, cosubstrate fructose 1-phosphate); Escherichia coli [Wang 2001]
- 0.021 mM for ATP (pH 7.3, 25°C, PFK II); Musa acuminata [Turner 2003]
- 0.021 mM for CTP (pH 7.2, 25°C, cytosolic PFK); Cucumis sativus [Cawood 1988b]
- 0.022 mM for ATP; Cyprinus carpio [Nagashima 1989]
- 0.022 mM for ATP (pH 6.8, 30°C); Ascaris suum [Estevez 1997]
- 0.023 mM for ATP (pH 6.7, 37°C, at 0.75 mM fructose 6-phosphate); Trypanosoma brucei [Cronin 1985]
- 0.023 mM for ATP (pH 7.0, 6°C, normoxic animals); Trachemys scripta [Brooks 1990]
- 0.023 mM for D-fructose 6-phosphate (pH 7.0 and pH 8.0); Sus scrofa [Massey 1975]
- 0.023 mM for D-fructose 6-phosphate (pH 8.2, 30°C, native PFK); Geobacillus stearothermophilus [Zhu 1995]
- 0.0232 mM for ATP (mutant enzyme N341A, without effectors, in 50 mM HEPES, 100 mM KCl, 5 mM MgCl2, pH 7.0, at 25°C); Homo sapiens [Brueser 2012a, Brueser 2012b]
- 0.024 mM for D-fructose 6-phosphate; Anguilla anguilla [Nagashima 1989]
- 0.025 mM for ATP (pH 8.0); Sus scrofa [Massey 1975]
- 0.025 mM for Mg2+ (pH 7.5, 37°C); Amycolatopsis methanolica [Alves 2001]
- 0.026 mM for ATP (pH 6.7, 37°C, at 2.0 mM fructose 6-phosphate); Trypanosoma brucei [Cronin 1985]
- 0.026 mM for D-fructose 6-phosphate (pH 8.2, 30°C, G212V mutant PFK); Geobacillus stearothermophilus [Zhu 1995]
- 0.027 mM for ATP (pH 6.5, 95°C, discontinuous assay); Aeropyrum pernix [Ronimus 2001]
- 0.027 mM for ATP (pH 7.2, 25°C); Schizosaccharomyces pombe [Reuter 2000]
- 0.0275 mM for ATP (mutant enzyme S377A/K678A, without effectors, in 50 mM HEPES, 100 mM KCl, 5 mM MgCl2, pH 7.0, at 25°C); Homo sapiens [Brueser 2012b]
- 0.028 mM for ATP (pH 8.0, 25°C, cytosolic PFK); Ricinus communis [Knowles 1990]
- 0.028 mM for D-fructose 6-phosphate (pH 8.2, 30°C, cosubstrate GTP); Geobacillus stearothermophilus [Byrnes 1994]
- 0.029 mM for ATP (N-terminal truncation mutant, pH 7.1, 25°C); Homo sapiens [Kloos 2015]
- 0.03 mM for ATP (pH 7.0, 6°C, anoxic animals); Trachemys scripta [Brooks 1990]
- 0.03 mM for ATP (pH 7.2, 22°C); Oncorhynchus mykiss [Su 1992]
- 0.03 mM for CTP (pH 7.3, 25°C, PFK II); Musa acuminata [Turner 2003]
- 0.03 mM for D-fructose 6-phosphate (pH 8.2, 30°C, at fructose 6-phosphate concentrations that are less than approx. one-third the fixed MgATP concentration); Geobacillus stearothermophilus [Byrnes 1994]
- 0.032 mM for UTP (pH 7.3, 25°C, PFK II); Musa acuminata [Turner 2003]
- 0.0326 mM for ATP (mutant enzyme K678A, without effectors, in 50 mM HEPES, 100 mM KCl, 5 mM MgCl2, pH 7.0, at 25°C); Homo sapiens [Brueser 2012b]
- 0.033 mM for CTP (pH 8.0, 25°C, plastid PFK); Cucumis sativus [Cawood 1988b]
- 0.0338 mM for ATP (mutant enzyme H242A, in the presence of 1 mM AMP, in 50 mM HEPES, 100 mM KCl, 5 mM MgCl2, pH 7.0, at 25°C); Homo sapiens [Brueser 2012b]
- 0.034 mM for ATP (pH 7.0, 20°C, normoxic and anoxic animals); Trachemys scripta [Brooks 1990]
- 0.034 mM for ATP (pH 8.0, 25°C, PFK I); Musa acuminata [Turner 2003]
- 0.035 mM for ITP (pH 7.3, 25°C, PFK II); Musa acuminata [Turner 2003]
- 0.0356 mM for ATP (mutant enzyme K386A, in the presence of 1 mM AMP, in 50 mM HEPES, 100 mM KCl, 5 mM MgCl2, pH 7.0, at 25°C); Homo sapiens [Brueser 2012b]
- 0.0356 mM for ATP (mutant enzyme N341A/R246A/K386A, without effectors, in 50 mM HEPES, 100 mM KCl, 5 mM MgCl2, pH 7.0, at 25°C); Homo sapiens [Brueser 2012b]
- 0.037 mM for ATP (mutant enzyme S377A, without effectors, in 50 mM HEPES, 100 mM KCl, 5 mM MgCl2, pH 7.0, at 25°C); Homo sapiens [Brueser 2012b]
- 0.037 mM for ATP (wild-type, pH 7.1, 25°C); Homo sapiens [Kloos 2015]
- 0.037 mM for D-fructose 6-phosphate (wild type enzyme, in the presence of Mn2+, in 0.05 M Tris-HCl, pH 8.2, temperature not specified in the publication); Escherichia coli [Rivas-Pardo 2011]
- 0.038 mM for GTP (pH 7.3, 25°C, PFK II); Musa acuminata [Turner 2003]
- 0.0382 mM for ATP (mutant enzyme H242A, without effectors, in 50 mM HEPES, 100 mM KCl, 5 mM MgCl2, pH 7.0, at 25°C); Homo sapiens [Brueser 2012b]
- 0.0384 mM for ATP (mutant enzyme K678A, in the presence of 1 mM AMP, in 50 mM HEPES, 100 mM KCl, 5 mM MgCl2, pH 7.0, at 25°C); Homo sapiens [Brueser 2012b]
- 0.039 mM for ATP (pH 8.0, 30°C); Bombus atratus [Leite 1988]
- 0.039 mM for fructose 6-phosphate (pH 8.0, 30°C); Bombus atratus [Leite 1988]
- 0.04 mM for ATP (pH 7.5); Citrus x paradisi [Van Praag 1999]
- 0.0415 mM for ATP (mutant enzyme S377A/K678A, in the presence of 1 mM AMP, in 50 mM HEPES, 100 mM KCl, 5 mM MgCl2, pH 7.0, at 25°C); Homo sapiens [Brueser 2012b]
- 0.0425 mM for ATP (mutant enzyme R246A/K386A, in the presence of 1 mM AMP, in 50 mM HEPES, 100 mM KCl, 5 mM MgCl2, pH 7.0, at 25°C); Homo sapiens [Brueser 2012b]
- 0.0425 mM for ATP (wild type enzyme, without effectors, in 50 mM HEPES, 100 mM KCl, 5 mM MgCl2, pH 7.0, at 25°C); Homo sapiens [Brueser 2012a, Brueser 2012b]
- 0.043 mM for ATP (mutant enzyme S377A, in the presence of 1 mM AMP, in 50 mM HEPES, 100 mM KCl, 5 mM MgCl2, pH 7.0, at 25°C); Homo sapiens [Brueser 2012b]
- 0.043 mM for D-fructose 6-phosphate (pH 7.0, 6°C, normoxic animals); Trachemys scripta [Brooks 1990]
- 0.0432 mM for ATP (mutant enzyme R246A, without effectors, in 50 mM HEPES, 100 mM KCl, 5 mM MgCl2, pH 7.0, at 25°C); Homo sapiens [Brueser 2012b]
- 0.047 mM for D-fructose 6-phosphate (pH 7.1, 25°C, M-type PFK); Homo sapiens [Durante 1995]
- 0.0477 mM for ATP (mutant enzyme R246A/K386A, without effectors, in 50 mM HEPES, 100 mM KCl, 5 mM MgCl2, pH 7.0, at 25°C); Homo sapiens [Brueser 2012b]
- 0.049 mM for ATP (mutant enzyme E190Q, in the presence of Mn2+, in 0.05 M Tris-HCl, pH 8.2, temperature not specified in the publication); Escherichia coli [Rivas-Pardo 2011]
- 0.0498 mM for ATP (wild type enzyme, in the presence of 1 mM AMP, in 50 mM HEPES, 100 mM KCl, 5 mM MgCl2, pH 7.0, at 25°C); Homo sapiens [Brueser 2012a, Brueser 2012b]
- 0.05 mM for ATP (pH 7.2, 25°C, red blood cell lysate from diabetic subjects as source of enzyme); Homo sapiens [Bhise 2020]
- 0.05 mM for ATP (pH 7.9, 24°C); Crassostrea virginica [Storey 1982]
- 0.05 mM for ATP (pH 8.2, 28°C, PFK2); Escherichia coli [Kotlarz 1982]

References:
[Bloxham 1973] Bloxham, D.P.; Lardy, H.A. Phosphofructokinase (1973), The Enzymes, 3rd Ed. (Boyer, P. D. , ed. ), 8, 239-278.
[Mahajan 1992] Mahajan, R.; Singh, R. Properties of ATP-dependent phosphofructokinase from endosperm of developing wheat (Triticum aestivum L.) grains (1992), J. Plant Biochem. Biotechnol., 1, 45-48.
[Nagashima 1989] Nagashima, K.; Nakagawa, T.; Nagayama, F. Properties of phosphofructokinase from carp, eel and rainbow trout liver (1989), Nippon Suisan Gakkaishi, 55, 897-903.
[Cawood 1988a] Cawood, M.C.; Botha, F.C.; Small, J.G.C. Molecular properties of the ATP:D-fructose-6-phosphate 1-phosphotransferase isoenzymes from Cucumis sativus (1988), Plant Cell Physiol., 29, 195-199.
[Aguilar 1986] Aguilar, Z.; Urbina, J.A. The phosphofructokinase of Trypanosoma (Schizotrypanum) cruzi: purification and kinetic mechanism (1986), Mol. Biochem. Parasitol., 21, 103-111.
[Kelly 1985] Kelly, G.J.; Mukherjee, U.; Holtum, J.A.M.; Latzko, E. Purification, kinetics and regulatory properties of phosphofructokinase from Chlorella pyrenoidosa (1985), Plant Cell Physiol., 26, 301-307.
[Sand 1981] Sand, O. Kinetic properties of phosphofructokinase from the flounder (Platichtys flesus L.) (1981), Comp. Biochem. Physiol. B, 69, 435-443.
[Tellam 1981] Tellam, R.; Freiden, C. The purification and properties of frog skeletal muscle phosphofructokinase (1981), Comp. Biochem. Physiol. B, 69, 517-522.
[Isaac 1986] Isaac, J.E.; Rhodes, M.J.C. Phosphofructokinase from Lycopersicon esculentum fruits-I. Kinetic properties in relation to its substrates (1986), Phytochemistry, 25, 339-343.
[Isaac 1982] Isaac, J.E.; Rhodes, M.J.C. Purification and properties of phosphofructokinase from fruits of Lycopersicon esculentum (1982), Phytochemistry, 21, 1553-1556.
[Ashihara 1984] Ashihara, H.; Stupavska, S. Comparison of activities and properties of pyrophosphate- and adenosine triphosphate-dependent phosphofructokinases of black gram (Phaseolus mungo) seeds (1984), J. Plant Physiol., 116, 241-252.
[Knowles 1990] Knowles, V.L.; Greyson, M.F.; Dennis, D.T. Characterization of ATP-dependnet fructose 6-phosphate 1-phosphotransferase isozymes from leaf and endosperm tissues of Ricinus communis (1990), Plant Physiol., 92, 155-159.
[Surendranathan 1990] Surendranathan, K.K.; Iyer, M.G.; Nair, P.M. Characterization of a monomeric phosphofructokinase from banana-role of magnesium on its regulation (1990), Plant Sci., 72, 27-35.
[Cawood 1988b] Cawood, M.E.; Botha, F.C.; Small, J.G.C. Properties of the phosphofructokinase isoenzymes from germinating cucumber seeds (1988), J. Plant Physiol., 132, 204-209.
[Garland 1980] Garland, W.J.; Dennis, D.T. Plastid and cytosolic phosphofructokinase from the developing endosperm of Ricinus communis. I. Separation, purification, and initial characterization of the isozymes (1980), Arch. Biochem. Biophys., 204, 302-309.
[Hausler 1989a] Hausler, R.E.; Holtum, J.A.M.; Latzko, E. Cytosolic phosphofructokinase from spinach leaves: 1. Purification and regulation by magnesium and phosphate (1989), Plant Physiol., 90, 1498-1505.
[Kombrink 1982] Kombrink, E.; Wober, G. Chloroplast phosphofructokinase in the green alga, Dunaliella marina: partial purification and kinetic and regulatory properties (1982), Arch. Biochem. Biophys., 213, 602-619.
[Botha 1990] Botha, F.C.; Turpin, D.H. Molecular, kinetic, and immunological properties of the 6-phosphofructokinase from the green alga Selenastrum minutum (1990), Plant Physiol., 93, 871-879.
[Cronin 1985] Cronin, C.N.; Tipton, K.F. Purification and regulatory properties of phosphofructokinase from Trypanosoma (Trypanozoon) brucei brucei (1985), Biochem. J., 227, 113-124.
[Hofer 1982] Hofer, H.W.; Allen, B.L.; Kaeini, M.R.; Pette, D.; Harris, B.G. Phosphofructokinase from Ascaris suum. Regulatory kinetic studies and activity near physiological conditions (1982), J. Biol. Chem., 257, 3801-3806.
[Kamemoto 1986] Kamemoto, E.S.; Mansour, T.E. Phosphofructokinase in the liver fluke Fasciola hepatica. Purification and kinetic changes by phosphorylation (1986), J. Biol. Chem., 261, 4346-4351.
[Kamemoto 1987] Kamemoto, E.S.; Iltzsch, M.H.; Lan, L.; Mansour, T.E. Phosphofructokinase from Fasciola hepatica: activation by phosphorylation and other regulatory properties distinct from the mammalian enzyme (1987), Arch. Biochem. Biophys., 258, 101-111.
[Leite 1988] Leite, A.; Neto, J.A.; Leyton, J.F.; Crivellaro, O.; El-Dorry, H.A. Phosphofructokinase from bumblebee flight muscle. Molecular and catalytic properties and role of the enzyme in regulation of the fructose 6-phosphate/fructose 1,6-bisphosphate cycle (1988), J. Biol. Chem., 263, 17527-17533.
[Storey 1982] Storey, K.B. Phosphofructokinase from oyster adductor muscle (1982), Methods Enzymol., 90, 39-44.
[Hofmann 1982] Hofmann, E.; Kopperschläger, G. Phosphofructokinase from yeast (1982), Methods Enzymol., 90, 49-60.
[Kotlarz 1982] Kotlarz, D.; Buc, H. Phosphofructokinases from Escherichia coli (1982), Methods Enzymol., 90, 60-70.
[Marschke 1982] Marschke, C.K.; Bernlohr, R.W. Phosphofructokinase from Bacillus licheniformis (1982), Methods Enzymol., 90, 70-77.
[Gottschalk 1982] Gottschalk, G.; von Hugo, H. Phosphofructokinase from Clostridium pasteurianum (1982), Methods Enzymol., 90, 82-87.
[Brand 1986] Brand, I.A.; Soling, H.D. Zn2+-dependent reversible inactivation of rat liver phosphofructokinase-1. Purification of the inactivating protein and characterization of the inactivation reaction (1986), J. Biol. Chem., 261, 5892-5900.
[Su 1992] Su, Y.; Storey, K.B. Phosphofructokinase from white muscle of the rainbow trout, Oncorhynchus mykiss: purification and properties (1992), Biochim. Biophys. Acta, 1160, 301-308.
[Brooks 1990] Brooks, S.P.J.; Storey, K.B. Phosphofructokinase from a vertebrate facultative anaerobe: effects of temperature and anoxia on the kinetic parameters of the purified enzyme from turtle white muscle (1990), Biochim. Biophys. Acta, 1037, 161-164.
[Habison 1983] Habison, A.; Kubicek, C.P.; Röhr, M. Partial purification and regulatory properties of phosphofructokinase from Aspergillus niger (1983), Biochem. J., 209, 669-676.
[Sapico 1969] Sapico, V.; Anderson, R.L. D-fructose 1-phosphate kinase and D-fructose 6-phosphate kinase from Aerobacter aerogenes. A comparative study of regulatory properties (1969), J. Biol. Chem., 244, 6280-6288.
[Byrnes 1994] Byrnes, M.; Zhu, X.; Younathan, E.S.; Chang, S.H. Kinetic characteristics of phosphofructokinase from Bacillus stearothermophilus: MgATP nonallosterically inhibits the enzyme (1994), Biochemistry, 33, 3424-3431.
[Kemerer 1975] Kemerer, V.F.; Griffin, C.C.; Brand, L. Phosphofructokinase from Escherichia coli (1975), Methods Enzymol., 42C, 91-98.
[Massey 1975] Massey, T.; Deal, W.C. Phosphofructokinase from porcine liver and kidney and from other mammalian tissues (1975), Methods Enzymol., 42C, 99-110.
[Layzer 1975] Layzer, R.B. Phosphofructokinase from human erythrocytes (1975), Methods Enzymol., 42C, 110-115.
[Deville-Bonne 1990] Deville-Bonne, D.; Bourgain, F.; Garel, J.R. pH Dependence of the kinetic properties of allosteric phosphofructokinase from Escherichia coli (1990), Biochemistry, 30, 5750-5754.
[Kruger 1989] Kruger, N.J. Effects of temperature on the kinetic properties of phosphofructokinase from Escherichia coli (1989), Biochem. Soc. Trans., 17, 760-761.
[Zhu 1995] Zhu, X.; Byrnes, M.; Nelson, J.W.; Chang, S.H. Role of glycine 212 in the allosteric behavior of phosphofructokinase from Bacillus stearothermophilus (1995), Biochemistry, 34, 2560-2565.
[Durante 1995] Durante, P.; Raleigh, X.; Gomez, M.E.; Campos, G.; Ryder, E. Isozyme analysis of human normal polymorphonuclear leukocyte phosphofructokinase (1995), Biochem. Biophys. Res. Commun., 216, 898-905.
[Sanchez-Martinez 1997] Sanchez-Martinez, C.; Aragon, J.J. Analysis of phosphofructokinase subunits and isozymes in ascites tumor cells and its original tissue, murine mammary gland (1997), FEBS Lett., 409, 86-90.
[Estevez 1997] Estevez, A.M.; Martinez-Costa, O.H.; Sanchez, V.; Aragon, J.J. Cloning, sequencing and developmental expression of phosphofructokinase from Dictyostelium discoideum (1997), Eur. J. Biochem., 243, 442-451.
[Van Praag 1999] Van Praag, E.; Zehavi, U.; Goren, R. Kinetic properties of ATP-dependent phosphofructokinase from grapefruit juice sacs: effect of TCA cycle intermediates (1999), Biochem. Mol. Biol. Int., 47, 749-756.
[Ding 2001] Ding, Y.H.R.; Ronimus, R.S.; Morgan, H.W. Thermotoga maritima phosphofructokinases: expression and characterization of two unique enzymes (2001), J. Bacteriol., 183, 791-794.
[Alves 2001] Alves, A.M.; Euverink, G.J.; Santos, H.; Dijkhuizen, L. Different physiological roles of ATP- and PP(i)-dependent phosphofructokinase isoenzymes in the methylotrophic actinomycete Amycolatopsis methanolica (2001), J. Bacteriol., 183, 7231-7240.
[Hansen 2001] Hansen, T.; Schonheit, P. Sequence, expression, and characterization of the first archaeal ATP-dependent 6-phosphofructokinase, a non-allosteric enzyme related to the phosphofructokinase-B sugar kinase family, from the hyperthermophilic crenarchaeote Aeropyrum pernix (2001), Arch. Microbiol., 177, 62-69.
[Turner 2003] Turner, W.L.; Plaxton, W.C. Purification and characterization of pyrophosphate- and ATP-dependent phosphofructokinases from banana fruit (2003), Planta, 217, 113-121.
[Reuter 2000] Reuter, R.; Naumann, M.; Bar, J.; Haferburg, D.; Kopperschlager, G. Purification, molecular and kinetic characterization of phosphofructokinase-1 from the yeast Schizosaccharomyces pombe: evidence for an unusual subunit composition (2000), Yeast, 16, 1273-1285.
[Nicolau 2000] Nicolau, J.; Souza, D.N.; Nunez-Burgos, G. Regulation of phosphofructokinase-1 on submandibular salivary glands of rats after isoproterenol administration (2000), Arch. Physiol. Biochem., 108, 437-443.
[Wang 2001] Wang, X.; Kemp, R.G. Reaction path of phosphofructo-1-kinase is altered by mutagenesis and alternative substrates (2001), Biochemistry, 40, 3938-3942.
[Mlakar 2006] Mlakar, T.; Legisa, M. citrate inhibition-resistant form of 6-phosphofructo-1-kinase from Aspergillus niger (2006), Appl. Environ. Microbiol., 72, 4515-4521.
[Mediavilla 2007] Mediavilla, D.; Meton, I.; Baanante, I.V. Purification and kinetic properties of 6-phosphofructo-1-kinase from gilthead sea bream muscle (2007), Biochim. Biophys. Acta, 1770, 706-715.
[Peskov 2008] Peskov, K.; Goryanin, I.; Demin, O. Kinetic model of phosphofructokinase-1 from Escherichia coli (2008), J. Bioinform. Comput. Biol., 6, 843-867.
[Rivas-Pardo 2011] Rivas-Pardo, J.; Caniuguir, A.; Wilson, C.; Babul, J.; Guixe, V. Divalent metal cation requirements of phosphofructokinase-2 from E. coli. Evidence for a high affinity binding site for Mn2+ (2011), Arch. Biochem. Biophys., 505, 60-66.
[Brueser 2012a] Brueser, A.; Kirchberger, J.; Schoeneberg, T. Altered allosteric regulation of muscle 6-phosphofructokinase causes Tarui disease (2012), Biochem. Biophys. Res. Commun., 427, 133-137.
[Martinez-Costa 2012] Martinez-Costa, O.; Sanchez, V.; Lázaro, A.; Hernandez, E.; Tornheim, K.; Aragon, J. Distinct functional roles of the two terminal halves of eukaryotic phosphofructokinase (2012), Biochem. J., 445, 213-218.
[Jenkins 2011] Jenkins, C.M.; Yang, J.; Sims, H.F.; Gross, R.W. Reversible high affinity inhibition of phosphofructokinase-1 by acyl-CoA: a mechanism integrating glycolytic flux with lipid metabolism (2011), J. Biol. Chem., 286, 11937-11950.
[Brueser 2012b] Brueser, A.; Kirchberger, J.; Kloos, M.; Straeter, N.; Schoeneberg, T. Functional linkage of adenine nucleotide binding sites in mammalian muscle 6-phosphofructokinase (2012), J. Biol. Chem., 287, 17546-17553.
[Ronimus 2001] Ronimus, R.S.; Kawarabayasi, Y.; Kikuchi, H.; Morgan, H.W. Cloning, expression and characterisation of a Family B ATP-dependent phosphofructokinase activity from the hyperthermophilic crenarachaeon Aeropyrum pernix (2001), FEMS Microbiol. Lett., 202, 85-90.
[Malina 2014] Malina, A.; Bryant, S.K.; Chang, S.H.; Waldrop, G.L.; Gilman, S.D. Capillary electrophoresis-based assay of phosphofructokinase-1 (2014), Anal. Biochem., 447, 1-5.
[Kloos 2015] Kloos, M.; Brueser, A.; Kirchberger, J.; Schoeneberg, T.; Straeter, N. Crystal structure of human platelet phosphofructokinase-1 locked in an activated conformation (2015), Biochem. J., 469, 421-432.
[McGresham 2014] McGresham, M.S.; Lovingshimer, M.; Reinhart, G.D. Allosteric regulation in phosphofructokinase from the extreme thermophile Thermus thermophilus (2014), Biochemistry, 53, 270-278.
[Bhise 2020] Bhise, S.; Rao, J.; Hegde, M.; Katyare, S. Type 2 diabetes differentially affects the substrate saturation kinetic attributes of erythrocyte hexokinase and phosphofructokinase (2020), FEBS Lett., 594, 240-250 .
[Kanai 2019a] Kanai, S.; Shimada, T.; Narita, T.; Okabayashi, K. Regulation of canine skeletal muscle phosphofructokinase-1 by adenine nucleotides (2019), Int. J. Appl. Res. Vet. Med., 17, 10-16 .